MNXR97010: Transport of L-Cysteine into the cell coupled with co-transport with Sodium and counter transport with proton by SNAT5 transporter.

Reaction: PMF [side 1] + Na(+) [side 2] + L-cysteine [side 2] = PMF [side 2] + Na(+) [side 1] + L-cysteine [side 1]
Mass and charge balanced. Transport between compartments.

The same reaction in each source database:
- BiGG CYSSNAT5tc (Transport of L-Cysteine into the cell coupled with co-transport with Sodium and counter transport with proton by SNAT5 transporter.): L-Cysteine [cytosol] + Sodium [cytosol] + H+ [extracellular] = H+ [cytosol] + L-Cysteine [extracellular] + Sodium [extracellular]
- Rhea 71171: L-cysteine(out) + Na(+)(out) + H(+)(in) = L-cysteine(in) + Na(+)(in) + H(+)(out)
- VMH CYSSNAT5tc: h [cytosol] + Sodium [extracellular] + L-cysteine [extracellular] => h [extracellular] + Sodium [cytosol] + L-cysteine [cytosol]
